Glycogen Storage Disease Type II, Juvenile
Organism: Homo sapiens
Source: DisGeNet, disease

Members (2):
GAA, TNNT2